# rno-miR-125b-5p

Organism: Rattus norvegicus
Source: miRTarBase
Content: experimentally tested microRNA to target interactions; genes are those of the organism named

Repressed targets with strong evidence (2):
- Cyp24a1 (cytochrome P450, family 24, subfamily a, polypeptide 1): Luciferase reporter assay, Northern blot, qRT-PCR (site CUCAGGGA, AGUGACGCA); PMID 26729468
- Sema4d (semaphorin 4D): Immunohistochemistry, Luciferase reporter assay, Microarray, Western blot; PMID 24719025
